Reaction: Acetaldehyde + NADPH <-> NADP+ + Ethanol (SABIO-RK)

Cryptococcus flavus: aldehyde reductase (EC 1.1.1.21).
  - NADP+ + Ethanol => Acetaldehyde + NADPH; rate law Michaelis-Menten; recombinant; pH 7, 25 °C; concentration(NADPH) 0.00022 M, Km(Acetaldehyde) 0.035 M, kcat/Km(Acetaldehyde) 440 M^-1 s^-1, kcat 15 s^-1
Homo sapiens: aldehyde reductase (EC 1.1.1.21).
  - Acetaldehyde + NADPH => NADP+ + Ethanol; rate law Sequential ordered Bi Bi; recombinant; pH 7, 25 °C; kcat/Km(Acetaldehyde) 28.33 M^-1 s^-1, concentration(NADPH) 0.0001 M, kcat 1.85 s^-1, Km(Acetaldehyde) 0.067 M